L19_leader regulon
Streptococcus equi subsp. zooepidemicus MGCS10565, RegPrecise 3

Biological process: Ribosome biogenesis
Regulator family: RF00556
Regulog: L19_leader - Streptococcaceae
Regulator type: RNA regulatory element
Size: 1 genes in 1 operons
Method: comparative genomics reconstruction; positions are relative to the first gene's start codon

Regulated operons:
Operon rplS
  Element: GGCTAATCCGCTAAG... at -53 (score 24.3)
  rplS (Sez_0754): LSU ribosomal protein L19p
